pirfenidone
organism not stated, Comparative Toxicogenomics Database, MeSH C093844

Pirfenidone results in decreased activity of protein:
- MAPK12 (PMID 28739874)

Pirfenidone results in decreased expression of:
- TNF (PMID 24161914)

Effects on cell and tissue processes:
- pirfenidone results in decreased cell population proliferation, in Fibroblasts (PMID 24161914)
